ZNF41 (zinc finger protein 41)
Signalling relations curated in SPIKE. Organism: Homo sapiens.

- Interacts with: SMAD2 (Y2H) [PMID 15231748]